An enzyme class
Reactions measured:
- AMP + Sulfite + Acceptor <-> Adenylylsulfate + Reduced acceptor
- AMP + Cytochrome c3+ + Selenite <-> Adenosine-5'-phosphoselenate + Cytochrome c2+
- AMP + Hexacyanoferrate(III) + Sulfite <-> Hexacyanoferrate(II) + Adenylyl sulfate

EC 1.8.99.2, adenylyl-sulfate reductase (SABIO-RK enzyme)
Other names: AMP,sulfite:acceptor oxidoreductase (adenosine-5'-phosphosulfate-forming); adenosine phosphosulfate reductase; adenosine 5'-phosphosulfate reductase; APS-reductase; APS reductase; AMP, sulfite:(acceptor) oxidoreductase (adenosine-5'-phosphosulfate-forming)
Class: Oxidoreductases > Acting on a sulfur group of donors > With other acceptors